# RhaS regulon

Organism: Escherichia coli str. K-12 substr. MG1655
Source: RegPrecise 3
Regulator type: Transcription factor
Regulation mode: activator
Size: 7 genes in 3 operons
Method: comparative genomics reconstruction; positions are relative to the first gene's start codon

Regulated operons:
- rhaB-rhaA-rhaD-rhaM. Site: ATCTTTCCCTGGTTGCCA-(14)-TGTCAGTAACGAGAAGGT at -105 (score 11.1). Genes: rhaB (b3904): Rhamnulokinase (EC 2.7.1.5); rhaA (b3903): L-rhamnose isomerase (EC 5.3.1.14); rhaD (b3902): Rhamnulose-1-phosphate aldolase (EC 4.1.2.19); rhaM (b3901): L-rhamnose mutarotase.
- rhaS-rhaR. Site: ACCTTCTCGTTACTGACA-(14)-TGGCAACCAGGGAAAGAT at -232 (score 10.3). Genes: rhaS (b3905): L-rhamnose operon transcriptional activator RhaS, AraC family; rhaR (b3906): L-rhamnose operon transcriptional activator RhaR, AraC family.
- rhaT. Site: TTAATGCCGTGATTGCCA-(15)-CGGCAACAGGCGAAAGGT at -123 (score 9.3). Genes: rhaT (b3907): L-rhamnose:proton symporter.

Biological process: Rhamnose utilization
Effector: Rhamnose
Regulator family: AraC
Regulator locus tag: b3905
Regulog: RhaS - Enterobacteriales
